Curated chemical-gene interactions, Comparative Toxicogenomics Database (part 2 of 5)
Organism: Mus musculus

- [diethyl phthalate co-treated with Diethylhexyl Phthalate co-treated with diisononyl phthalate co-treated with Dibutyl Phthalate co-treated with the compound co-treated with butylbenzyl phthalate] affects the expression of CNTNAP2 mRNA (PMID 39150890)
- [diethyl phthalate co-treated with Diethylhexyl Phthalate co-treated with diisononyl phthalate co-treated with Dibutyl Phthalate co-treated with the compound co-treated with butylbenzyl phthalate] affects the expression of COL10A1 mRNA (PMID 39150890)
- [diethyl phthalate co-treated with Diethylhexyl Phthalate co-treated with Dibutyl Phthalate co-treated with the compound co-treated with diisononyl phthalate co-treated with butylbenzyl phthalate] results in decreased secretion of COL18A1 protein (PMID 38954831)
- [diethyl phthalate co-treated with Diethylhexyl Phthalate co-treated with diisononyl phthalate co-treated with Dibutyl Phthalate co-treated with the compound co-treated with butylbenzyl phthalate] affects the expression of COL1A1 mRNA (PMID 39150890)
- [diethyl phthalate co-treated with Diethylhexyl Phthalate co-treated with diisononyl phthalate co-treated with Dibutyl Phthalate co-treated with the compound co-treated with butylbenzyl phthalate] affects the expression of COL3A1 mRNA (PMID 39150890)
- [diethyl phthalate co-treated with Diethylhexyl Phthalate co-treated with diisononyl phthalate co-treated with Dibutyl Phthalate co-treated with the compound co-treated with butylbenzyl phthalate] affects the expression of COL6A1 mRNA (PMID 39150890)
- [diethyl phthalate co-treated with Diethylhexyl Phthalate co-treated with diisononyl phthalate co-treated with Dibutyl Phthalate co-treated with the compound co-treated with butylbenzyl phthalate] affects the expression of COL6A2 mRNA (PMID 39150890)
- [diethyl phthalate co-treated with Diethylhexyl Phthalate co-treated with diisononyl phthalate co-treated with Dibutyl Phthalate co-treated with the compound co-treated with butylbenzyl phthalate] affects the expression of COL8A1 mRNA (PMID 39150890)
- [diethyl phthalate co-treated with Diethylhexyl Phthalate co-treated with diisononyl phthalate co-treated with Dibutyl Phthalate co-treated with the compound co-treated with butylbenzyl phthalate] affects the expression of COMT mRNA (PMID 39150890)
- [diethyl phthalate co-treated with Diethylhexyl Phthalate co-treated with diisononyl phthalate co-treated with Dibutyl Phthalate co-treated with the compound co-treated with butylbenzyl phthalate] affects the expression of CPNE8 mRNA (PMID 39150890)
- [diethyl phthalate co-treated with Diethylhexyl Phthalate co-treated with diisononyl phthalate co-treated with Dibutyl Phthalate co-treated with the compound co-treated with butylbenzyl phthalate] affects the expression of CPZ mRNA (PMID 39150890)
- [diethyl phthalate co-treated with Diethylhexyl Phthalate co-treated with diisononyl phthalate co-treated with Dibutyl Phthalate co-treated with the compound co-treated with butylbenzyl phthalate] affects the expression of CREG1 mRNA (PMID 39150890)
- [diethyl phthalate co-treated with Diethylhexyl Phthalate co-treated with Dibutyl Phthalate co-treated with the compound co-treated with diisononyl phthalate co-treated with butylbenzyl phthalate] results in increased expression of CRP protein (PMID 38954831)
- [diethyl phthalate co-treated with Diethylhexyl Phthalate co-treated with Dibutyl Phthalate co-treated with the compound co-treated with diisononyl phthalate co-treated with butylbenzyl phthalate] affects the expression of and affects the secretion of CSF1 protein (PMID 38954831)
- [diethyl phthalate co-treated with Diethylhexyl Phthalate co-treated with diisononyl phthalate co-treated with Dibutyl Phthalate co-treated with the compound co-treated with butylbenzyl phthalate] affects the expression of CSRNP1 mRNA (PMID 39150890)
- [diethyl phthalate co-treated with Diethylhexyl Phthalate co-treated with diisononyl phthalate co-treated with Dibutyl Phthalate co-treated with the compound co-treated with butylbenzyl phthalate] results in increased phosphorylation of CTNNB1 protein (PMID 40323316)
- [diethyl phthalate co-treated with Diethylhexyl Phthalate co-treated with Dibutyl Phthalate co-treated with the compound co-treated with diisononyl phthalate co-treated with butylbenzyl phthalate] affects the expression of and affects the secretion of CXCL12 protein (PMID 38954831)
- [diethyl phthalate co-treated with Diethylhexyl Phthalate co-treated with Dibutyl Phthalate co-treated with the compound co-treated with diisononyl phthalate co-treated with butylbenzyl phthalate] affects the expression of and affects the secretion of CXCL13 protein (PMID 38954831)
- [diethyl phthalate co-treated with Diethylhexyl Phthalate co-treated with diisononyl phthalate co-treated with Dibutyl Phthalate co-treated with the compound co-treated with butylbenzyl phthalate] affects the expression of CXCL5 mRNA (PMID 39150890)
- [diethyl phthalate co-treated with Diethylhexyl Phthalate co-treated with diisononyl phthalate co-treated with Dibutyl Phthalate co-treated with the compound co-treated with butylbenzyl phthalate] affects the expression of CYB5A mRNA (PMID 39150890)
- [Diethylhexyl Phthalate co-treated with Dibutyl Phthalate co-treated with diethyl phthalate co-treated with the compound co-treated with butylbenzyl phthalate co-treated with diisononyl phthalate] results in decreased expression of CYP11A1 mRNA (PMID 30802670)
- [Diethylhexyl Phthalate co-treated with diethyl phthalate co-treated with Dibutyl Phthalate co-treated with butylbenzyl phthalate co-treated with diisononyl phthalate co-treated with the compound] results in decreased expression of CYP11A1 mRNA (PMID 34597818)
- [diethyl phthalate co-treated with Dibutyl Phthalate co-treated with the compound co-treated with Diethylhexyl Phthalate co-treated with butylbenzyl phthalate co-treated with diisononyl phthalate] results in decreased expression of CYP11A1 mRNA (PMID 39947446)
- [diethyl phthalate co-treated with Diethylhexyl Phthalate co-treated with Dibutyl Phthalate co-treated with diisononyl phthalate co-treated with the compound co-treated with butylbenzyl phthalate] results in decreased expression of CYP11A1 mRNA (PMID 28013214)
- [diethyl phthalate co-treated with Diethylhexyl Phthalate co-treated with diisononyl phthalate co-treated with Dibutyl Phthalate co-treated with the compound co-treated with butylbenzyl phthalate] results in decreased expression of CYP11A1 mRNA (PMID 39150890)
- [Diethylhexyl Phthalate co-treated with Dibutyl Phthalate co-treated with diethyl phthalate co-treated with the compound co-treated with butylbenzyl phthalate co-treated with diisononyl phthalate] results in decreased expression of CYP17A1 mRNA (PMID 30802670)
- [Diethylhexyl Phthalate co-treated with diethyl phthalate co-treated with Dibutyl Phthalate co-treated with butylbenzyl phthalate co-treated with diisononyl phthalate co-treated with the compound] results in decreased expression of CYP19A1 mRNA (PMID 34597818)
- [diethyl phthalate co-treated with Diethylhexyl Phthalate co-treated with Dibutyl Phthalate co-treated with diisononyl phthalate co-treated with the compound co-treated with butylbenzyl phthalate] results in decreased expression of CYP19A1 mRNA (PMID 28013214)
- [diethyl phthalate co-treated with Diethylhexyl Phthalate co-treated with diisononyl phthalate co-treated with Dibutyl Phthalate co-treated with the compound co-treated with butylbenzyl phthalate] affects the expression of CYP26B1 mRNA (PMID 39150890)
- [diethyl phthalate co-treated with Diethylhexyl Phthalate co-treated with diisononyl phthalate co-treated with Dibutyl Phthalate co-treated with the compound co-treated with butylbenzyl phthalate] affects the expression of CYP2F2 mRNA (PMID 39150890)
- [diethyl phthalate co-treated with Diethylhexyl Phthalate co-treated with diisononyl phthalate co-treated with Dibutyl Phthalate co-treated with the compound co-treated with butylbenzyl phthalate] affects the expression of D16ERTD472E mRNA (PMID 39150890)
- [diethyl phthalate co-treated with Diethylhexyl Phthalate co-treated with diisononyl phthalate co-treated with Dibutyl Phthalate co-treated with the compound co-treated with butylbenzyl phthalate] affects the expression of DANCR mRNA (PMID 39150890)
- [diethyl phthalate co-treated with Diethylhexyl Phthalate co-treated with diisononyl phthalate co-treated with Dibutyl Phthalate co-treated with the compound co-treated with butylbenzyl phthalate] affects the expression of DCAF12L1 mRNA (PMID 39150890)
- [diethyl phthalate co-treated with Diethylhexyl Phthalate co-treated with diisononyl phthalate co-treated with Dibutyl Phthalate co-treated with the compound co-treated with butylbenzyl phthalate] affects the expression of DDIT4L mRNA (PMID 39150890)
- [diethyl phthalate co-treated with Diethylhexyl Phthalate co-treated with diisononyl phthalate co-treated with Dibutyl Phthalate co-treated with the compound co-treated with butylbenzyl phthalate] affects the expression of DGKB mRNA (PMID 39150890)
- [diethyl phthalate co-treated with Diethylhexyl Phthalate co-treated with diisononyl phthalate co-treated with Dibutyl Phthalate co-treated with the compound co-treated with butylbenzyl phthalate] affects the expression of DGLUCY mRNA (PMID 39150890)
- [diethyl phthalate co-treated with Diethylhexyl Phthalate co-treated with diisononyl phthalate co-treated with Dibutyl Phthalate co-treated with the compound co-treated with butylbenzyl phthalate] affects the expression of DHRS3 mRNA (PMID 39150890)
- [diethyl phthalate co-treated with Diethylhexyl Phthalate co-treated with diisononyl phthalate co-treated with Dibutyl Phthalate co-treated with the compound co-treated with butylbenzyl phthalate] affects the expression of DKK2 mRNA (PMID 39150890)
- [diethyl phthalate co-treated with Diethylhexyl Phthalate co-treated with diisononyl phthalate co-treated with Dibutyl Phthalate co-treated with the compound co-treated with butylbenzyl phthalate] affects the expression of DNER mRNA (PMID 39150890)
- [diethyl phthalate co-treated with Diethylhexyl Phthalate co-treated with diisononyl phthalate co-treated with Dibutyl Phthalate co-treated with the compound co-treated with butylbenzyl phthalate] affects the expression of DPYSL3 mRNA (PMID 39150890)
- [diethyl phthalate co-treated with Diethylhexyl Phthalate co-treated with diisononyl phthalate co-treated with Dibutyl Phthalate co-treated with the compound co-treated with butylbenzyl phthalate] affects the expression of DRD4 mRNA (PMID 39150890)
- [diethyl phthalate co-treated with Diethylhexyl Phthalate co-treated with diisononyl phthalate co-treated with Dibutyl Phthalate co-treated with the compound co-treated with butylbenzyl phthalate] affects the expression of DUSP4 mRNA (PMID 39150890)
- [diethyl phthalate co-treated with Diethylhexyl Phthalate co-treated with diisononyl phthalate co-treated with Dibutyl Phthalate co-treated with the compound co-treated with butylbenzyl phthalate] affects the expression of EGR1 mRNA (PMID 39150890)
- [diethyl phthalate co-treated with Diethylhexyl Phthalate co-treated with diisononyl phthalate co-treated with Dibutyl Phthalate co-treated with the compound co-treated with butylbenzyl phthalate] affects the expression of ELAVL2 mRNA (PMID 39150890)
- [diethyl phthalate co-treated with Diethylhexyl Phthalate co-treated with diisononyl phthalate co-treated with Dibutyl Phthalate co-treated with the compound co-treated with butylbenzyl phthalate] affects the expression of EMB mRNA (PMID 39150890)
- [diethyl phthalate co-treated with Diethylhexyl Phthalate co-treated with diisononyl phthalate co-treated with Dibutyl Phthalate co-treated with the compound co-treated with butylbenzyl phthalate] affects the expression of EMP2 mRNA (PMID 39150890)
- [diethyl phthalate co-treated with Diethylhexyl Phthalate co-treated with diisononyl phthalate co-treated with Dibutyl Phthalate co-treated with the compound co-treated with butylbenzyl phthalate] affects the expression of ENC1 mRNA (PMID 39150890)
- [diethyl phthalate co-treated with Diethylhexyl Phthalate co-treated with diisononyl phthalate co-treated with Dibutyl Phthalate co-treated with the compound co-treated with butylbenzyl phthalate] results in increased expression of EPAS1 mRNA (PMID 40323316)
- [diethyl phthalate co-treated with Diethylhexyl Phthalate co-treated with diisononyl phthalate co-treated with Dibutyl Phthalate co-treated with the compound co-treated with butylbenzyl phthalate] affects the expression of EPHA4 mRNA (PMID 39150890)
- [diethyl phthalate co-treated with Diethylhexyl Phthalate co-treated with diisononyl phthalate co-treated with Dibutyl Phthalate co-treated with the compound co-treated with butylbenzyl phthalate] affects the expression of ERMP1 mRNA (PMID 39150890)
- [diethyl phthalate co-treated with Diethylhexyl Phthalate co-treated with diisononyl phthalate co-treated with Dibutyl Phthalate co-treated with the compound co-treated with butylbenzyl phthalate] affects the expression of ERRFI1 mRNA (PMID 39150890)
- [diethyl phthalate co-treated with Diethylhexyl Phthalate co-treated with Dibutyl Phthalate co-treated with diisononyl phthalate co-treated with the compound co-treated with butylbenzyl phthalate] results in decreased expression of ESR1 mRNA (PMID 28013214)
- [diethyl phthalate co-treated with Diethylhexyl Phthalate co-treated with diisononyl phthalate co-treated with Dibutyl Phthalate co-treated with the compound co-treated with butylbenzyl phthalate] affects the expression of ESYT1 mRNA (PMID 39150890)
- [diethyl phthalate co-treated with Diethylhexyl Phthalate co-treated with diisononyl phthalate co-treated with Dibutyl Phthalate co-treated with the compound co-treated with butylbenzyl phthalate] affects the expression of ETFDH mRNA (PMID 39150890)
- [diethyl phthalate co-treated with Diethylhexyl Phthalate co-treated with diisononyl phthalate co-treated with Dibutyl Phthalate co-treated with the compound co-treated with butylbenzyl phthalate] affects the expression of ETV5 mRNA (PMID 39150890)
- [diethyl phthalate co-treated with Diethylhexyl Phthalate co-treated with diisononyl phthalate co-treated with Dibutyl Phthalate co-treated with the compound co-treated with butylbenzyl phthalate] affects the expression of EVA1A mRNA (PMID 39150890)
- [diethyl phthalate co-treated with Diethylhexyl Phthalate co-treated with diisononyl phthalate co-treated with Dibutyl Phthalate co-treated with the compound co-treated with butylbenzyl phthalate] affects the expression of EYA2 mRNA (PMID 39150890)
- [diethyl phthalate co-treated with Diethylhexyl Phthalate co-treated with diisononyl phthalate co-treated with Dibutyl Phthalate co-treated with the compound co-treated with butylbenzyl phthalate] affects the expression of FAH mRNA (PMID 39150890)
- [diethyl phthalate co-treated with Diethylhexyl Phthalate co-treated with diisononyl phthalate co-treated with Dibutyl Phthalate co-treated with the compound co-treated with butylbenzyl phthalate] affects the expression of FAM219A mRNA (PMID 39150890)
- [diethyl phthalate co-treated with Diethylhexyl Phthalate co-treated with diisononyl phthalate co-treated with Dibutyl Phthalate co-treated with the compound co-treated with butylbenzyl phthalate] affects the expression of FAM222A mRNA (PMID 39150890)
- [diethyl phthalate co-treated with Diethylhexyl Phthalate co-treated with diisononyl phthalate co-treated with Dibutyl Phthalate co-treated with the compound co-treated with butylbenzyl phthalate] affects the expression of FAR1 mRNA (PMID 39150890)
- [diethyl phthalate co-treated with Dibutyl Phthalate co-treated with the compound co-treated with Diethylhexyl Phthalate co-treated with butylbenzyl phthalate co-treated with diisononyl phthalate] results in decreased expression of FAS mRNA (PMID 39947446)
- [diethyl phthalate co-treated with Diethylhexyl Phthalate co-treated with diisononyl phthalate co-treated with Dibutyl Phthalate co-treated with the compound co-treated with butylbenzyl phthalate] affects the expression of FBXL7 mRNA (PMID 39150890)
- [diethyl phthalate co-treated with Diethylhexyl Phthalate co-treated with diisononyl phthalate co-treated with Dibutyl Phthalate co-treated with the compound co-treated with butylbenzyl phthalate] affects the expression of FCGR3 mRNA (PMID 39150890)
- [diethyl phthalate co-treated with Diethylhexyl Phthalate co-treated with diisononyl phthalate co-treated with Dibutyl Phthalate co-treated with the compound co-treated with butylbenzyl phthalate] affects the expression of FGF11 mRNA (PMID 39150890)
- [diethyl phthalate co-treated with Dibutyl Phthalate co-treated with the compound co-treated with Diethylhexyl Phthalate co-treated with butylbenzyl phthalate co-treated with diisononyl phthalate] results in increased expression of FGF2 mRNA (PMID 37021957)
- [diethyl phthalate co-treated with Diethylhexyl Phthalate co-treated with diisononyl phthalate co-treated with Dibutyl Phthalate co-treated with the compound co-treated with butylbenzyl phthalate] affects the expression of FGF5 mRNA (PMID 39150890)
- [diethyl phthalate co-treated with Diethylhexyl Phthalate co-treated with diisononyl phthalate co-treated with Dibutyl Phthalate co-treated with the compound co-treated with butylbenzyl phthalate] results in increased expression of FGF9 mRNA (PMID 40323316)
- [diethyl phthalate co-treated with Diethylhexyl Phthalate co-treated with diisononyl phthalate co-treated with Dibutyl Phthalate co-treated with the compound co-treated with butylbenzyl phthalate] affects the expression of FGFR2 mRNA (PMID 39150890)
- [diethyl phthalate co-treated with Diethylhexyl Phthalate co-treated with diisononyl phthalate co-treated with Dibutyl Phthalate co-treated with the compound co-treated with butylbenzyl phthalate] affects the expression of FHL2 mRNA (PMID 39150890)
- [diethyl phthalate co-treated with Diethylhexyl Phthalate co-treated with diisononyl phthalate co-treated with Dibutyl Phthalate co-treated with the compound co-treated with butylbenzyl phthalate] affects the expression of FLCN mRNA (PMID 39150890)
- [diethyl phthalate co-treated with Diethylhexyl Phthalate co-treated with diisononyl phthalate co-treated with Dibutyl Phthalate co-treated with the compound co-treated with butylbenzyl phthalate] affects the expression of FOSB mRNA (PMID 39150890)
- [Diethylhexyl Phthalate co-treated with diethyl phthalate co-treated with Dibutyl Phthalate co-treated with butylbenzyl phthalate co-treated with diisononyl phthalate co-treated with the compound] results in decreased expression of FSHB protein (PMID 34597818)
- [diethyl phthalate co-treated with Diethylhexyl Phthalate co-treated with Dibutyl Phthalate co-treated with diisononyl phthalate co-treated with the compound co-treated with butylbenzyl phthalate] results in decreased expression of FSHR mRNA (PMID 28013214)
- [diethyl phthalate co-treated with Diethylhexyl Phthalate co-treated with diisononyl phthalate co-treated with Dibutyl Phthalate co-treated with the compound co-treated with butylbenzyl phthalate] affects the expression of FZD2 mRNA (PMID 39150890)
- [diethyl phthalate co-treated with Diethylhexyl Phthalate co-treated with diisononyl phthalate co-treated with Dibutyl Phthalate co-treated with the compound co-treated with butylbenzyl phthalate] affects the expression of FZD8 mRNA (PMID 39150890)
- [diethyl phthalate co-treated with Diethylhexyl Phthalate co-treated with diisononyl phthalate co-treated with Dibutyl Phthalate co-treated with the compound co-treated with butylbenzyl phthalate] affects the expression of GADD45A mRNA (PMID 39150890)
- [diethyl phthalate co-treated with Diethylhexyl Phthalate co-treated with diisononyl phthalate co-treated with Dibutyl Phthalate co-treated with the compound co-treated with butylbenzyl phthalate] affects the expression of GALNT4 mRNA (PMID 39150890)
- [diethyl phthalate co-treated with Diethylhexyl Phthalate co-treated with diisononyl phthalate co-treated with Dibutyl Phthalate co-treated with the compound co-treated with butylbenzyl phthalate] affects the expression of GANAB mRNA (PMID 39150890)
- [diethyl phthalate co-treated with Diethylhexyl Phthalate co-treated with diisononyl phthalate co-treated with Dibutyl Phthalate co-treated with the compound co-treated with butylbenzyl phthalate] affects the expression of GATA4 mRNA (PMID 39150890)
- [diethyl phthalate co-treated with Diethylhexyl Phthalate co-treated with diisononyl phthalate co-treated with Dibutyl Phthalate co-treated with the compound co-treated with butylbenzyl phthalate] affects the expression of GDF15 mRNA (PMID 39150890)
- [diethyl phthalate co-treated with Diethylhexyl Phthalate co-treated with diisononyl phthalate co-treated with Dibutyl Phthalate co-treated with the compound co-treated with butylbenzyl phthalate] results in increased expression of GJA1 mRNA (PMID 40323316)
- [diethyl phthalate co-treated with Diethylhexyl Phthalate co-treated with diisononyl phthalate co-treated with Dibutyl Phthalate co-treated with the compound co-treated with butylbenzyl phthalate] affects the expression of GLIPR2 mRNA (PMID 39150890)
- [diethyl phthalate co-treated with Diethylhexyl Phthalate co-treated with diisononyl phthalate co-treated with Dibutyl Phthalate co-treated with the compound co-treated with butylbenzyl phthalate] affects the expression of GLS mRNA (PMID 39150890)
- [diethyl phthalate co-treated with Diethylhexyl Phthalate co-treated with diisononyl phthalate co-treated with Dibutyl Phthalate co-treated with the compound co-treated with butylbenzyl phthalate] affects the expression of GMEB1 mRNA (PMID 39150890)
- [diethyl phthalate co-treated with Diethylhexyl Phthalate co-treated with diisononyl phthalate co-treated with Dibutyl Phthalate co-treated with the compound co-treated with butylbenzyl phthalate] affects the expression of GPCPD1 mRNA (PMID 39150890)
- [diethyl phthalate co-treated with Diethylhexyl Phthalate co-treated with diisononyl phthalate co-treated with Dibutyl Phthalate co-treated with the compound co-treated with butylbenzyl phthalate] affects the expression of GPD1 mRNA (PMID 39150890)
- [diethyl phthalate co-treated with Diethylhexyl Phthalate co-treated with diisononyl phthalate co-treated with Dibutyl Phthalate co-treated with the compound co-treated with butylbenzyl phthalate] affects the expression of GPR165 mRNA (PMID 39150890)
- [diethyl phthalate co-treated with Diethylhexyl Phthalate co-treated with diisononyl phthalate co-treated with Dibutyl Phthalate co-treated with the compound co-treated with butylbenzyl phthalate] affects the expression of GPR3 mRNA (PMID 39150890)
- [diethyl phthalate co-treated with Diethylhexyl Phthalate co-treated with diisononyl phthalate co-treated with Dibutyl Phthalate co-treated with the compound co-treated with butylbenzyl phthalate] affects the expression of GPRIN2 mRNA (PMID 39150890)
- [diethyl phthalate co-treated with Dibutyl Phthalate co-treated with the compound co-treated with Diethylhexyl Phthalate co-treated with butylbenzyl phthalate co-treated with diisononyl phthalate] results in increased expression of GPX1 mRNA (PMID 37021957, 39947446)
- [diethyl phthalate co-treated with Diethylhexyl Phthalate co-treated with Dibutyl Phthalate co-treated with diisononyl phthalate co-treated with the compound co-treated with butylbenzyl phthalate] results in decreased expression of GPX1 mRNA (PMID 28013214)
- [diethyl phthalate co-treated with Diethylhexyl Phthalate co-treated with diisononyl phthalate co-treated with Dibutyl Phthalate co-treated with the compound co-treated with butylbenzyl phthalate] affects the expression of GRAMD1B mRNA (PMID 39150890)
- [diethyl phthalate co-treated with Diethylhexyl Phthalate co-treated with diisononyl phthalate co-treated with Dibutyl Phthalate co-treated with the compound co-treated with butylbenzyl phthalate] affects the expression of GREM2 mRNA (PMID 39150890)
- [diethyl phthalate co-treated with Dibutyl Phthalate co-treated with the compound co-treated with Diethylhexyl Phthalate co-treated with butylbenzyl phthalate co-treated with diisononyl phthalate] results in decreased expression of GSR mRNA (PMID 39947446)
- [diethyl phthalate co-treated with Diethylhexyl Phthalate co-treated with Dibutyl Phthalate co-treated with diisononyl phthalate co-treated with the compound co-treated with butylbenzyl phthalate] results in decreased expression of GSR mRNA (PMID 28013214)
- [diethyl phthalate co-treated with Diethylhexyl Phthalate co-treated with diisononyl phthalate co-treated with Dibutyl Phthalate co-treated with the compound co-treated with butylbenzyl phthalate] affects the expression of GSTA3 mRNA (PMID 39150890)
- [diethyl phthalate co-treated with Diethylhexyl Phthalate co-treated with diisononyl phthalate co-treated with Dibutyl Phthalate co-treated with the compound co-treated with butylbenzyl phthalate] affects the expression of H3F3B mRNA (PMID 39150890)
- [diethyl phthalate co-treated with Diethylhexyl Phthalate co-treated with diisononyl phthalate co-treated with Dibutyl Phthalate co-treated with the compound co-treated with butylbenzyl phthalate] affects the expression of HADHA mRNA (PMID 39150890)
- [diethyl phthalate co-treated with Diethylhexyl Phthalate co-treated with diisononyl phthalate co-treated with Dibutyl Phthalate co-treated with the compound co-treated with butylbenzyl phthalate] affects the expression of HADHB mRNA (PMID 39150890)
- [diethyl phthalate co-treated with Diethylhexyl Phthalate co-treated with diisononyl phthalate co-treated with Dibutyl Phthalate co-treated with the compound co-treated with butylbenzyl phthalate] affects the expression of HAS2 mRNA (PMID 39150890)
- [diethyl phthalate co-treated with Diethylhexyl Phthalate co-treated with diisononyl phthalate co-treated with Dibutyl Phthalate co-treated with the compound co-treated with butylbenzyl phthalate] affects the expression of HCK mRNA (PMID 39150890)
- [diethyl phthalate co-treated with Diethylhexyl Phthalate co-treated with diisononyl phthalate co-treated with Dibutyl Phthalate co-treated with the compound co-treated with butylbenzyl phthalate] affects the expression of HMGB2 mRNA (PMID 39150890)
- [diethyl phthalate co-treated with Diethylhexyl Phthalate co-treated with diisononyl phthalate co-treated with Dibutyl Phthalate co-treated with the compound co-treated with butylbenzyl phthalate] affects the expression of HMGCS1 mRNA (PMID 39150890)
- the compound inhibits the reaction [Vitamin A results in increased expression of HOXA1 mRNA] (PMID 27532513)
- [diethyl phthalate co-treated with Diethylhexyl Phthalate co-treated with diisononyl phthalate co-treated with Dibutyl Phthalate co-treated with the compound co-treated with butylbenzyl phthalate] results in increased expression of HP mRNA (PMID 39150890)
- [diethyl phthalate co-treated with Diethylhexyl Phthalate co-treated with diisononyl phthalate co-treated with Dibutyl Phthalate co-treated with the compound co-treated with butylbenzyl phthalate] results in decreased expression of HSD17B11 mRNA (PMID 39150890)
- [diethyl phthalate co-treated with Diethylhexyl Phthalate co-treated with Dibutyl Phthalate co-treated with diisononyl phthalate co-treated with the compound co-treated with butylbenzyl phthalate] results in decreased expression of HSD3B1 mRNA (PMID 28013214)
- [diethyl phthalate co-treated with Diethylhexyl Phthalate co-treated with diisononyl phthalate co-treated with Dibutyl Phthalate co-treated with the compound co-treated with butylbenzyl phthalate] affects the expression of HSDL2 mRNA (PMID 39150890)
- [diethyl phthalate co-treated with Diethylhexyl Phthalate co-treated with diisononyl phthalate co-treated with Dibutyl Phthalate co-treated with the compound co-treated with butylbenzyl phthalate] affects the expression of HSPB8 mRNA (PMID 39150890)
- [diethyl phthalate co-treated with Diethylhexyl Phthalate co-treated with diisononyl phthalate co-treated with Dibutyl Phthalate co-treated with the compound co-treated with butylbenzyl phthalate] affects the expression of HSPD1 mRNA (PMID 39150890)
- [diethyl phthalate co-treated with Diethylhexyl Phthalate co-treated with diisononyl phthalate co-treated with Dibutyl Phthalate co-treated with the compound co-treated with butylbenzyl phthalate] affects the expression of HTRA1 mRNA (PMID 39150890)
- [diethyl phthalate co-treated with Diethylhexyl Phthalate co-treated with diisononyl phthalate co-treated with Dibutyl Phthalate co-treated with the compound co-treated with butylbenzyl phthalate] affects the expression of IDH3A mRNA (PMID 39150890)
- [diethyl phthalate co-treated with Diethylhexyl Phthalate co-treated with diisononyl phthalate co-treated with Dibutyl Phthalate co-treated with the compound co-treated with butylbenzyl phthalate] affects the expression of IDI1-PS1 mRNA (PMID 39150890)
- [diethyl phthalate co-treated with Diethylhexyl Phthalate co-treated with diisononyl phthalate co-treated with Dibutyl Phthalate co-treated with the compound co-treated with butylbenzyl phthalate] affects the expression of IER2 mRNA (PMID 39150890)

Compound: diisobutyl phthalate (MeSH C025605)
